Pathway: pentose phosphate pathway
Organism: Neisseria meningitidis serogroup A / serotype 4A (strain DSM 15465 / Z2491)

Class: Carbohydrate degradation

Sub-pathway: D-ribose 5-phosphate from D-ribulose 5-phosphate (non-oxidative stage)
Step 1 of 1: Ribose-5-phosphate isomerase A, gene rpiA (NMA1711), UniProt Q9JTM5, EC 5.3.1.6
  aldehydo-D-ribose 5-phosphate = D-ribulose 5-phosphate [RHEA:14657]
  Function: Catalyzes the reversible conversion of ribose-5-phosphate to ribulose 5-phosphate.
  Evidence for the pathway: by sequence model

Sub-pathway: D-glyceraldehyde 3-phosphate and beta-D-fructose 6-phosphate from D-ribose 5-phosphate and D-xylulose 5-phosphate (non-oxidative stage)
Step 2 of 3: Transaldolase, gene tal (NMA2136), UniProt Q9JSU1, EC 2.2.1.2
  D-sedoheptulose 7-phosphate + D-glyceraldehyde 3-phosphate = D-erythrose 4-phosphate + beta-D-fructose 6-phosphate [RHEA:17053]
  Location: Cytoplasm
  Evidence for the pathway: by sequence model

Sub-pathway: D-ribulose 5-phosphate from D-glucose 6-phosphate (oxidative stage)
Step 2 of 3: 6-phosphogluconolactonase, gene pgl (NMA1608), UniProt P63336, EC 3.1.1.31
  6-phospho-D-glucono-1,5-lactone + H2O = 6-phospho-D-gluconate + H(+) [RHEA:12556]
